EC 1.14.14.106: taxane 13alpha-hydroxylase

Reaction catalysed:
- taxa-4(20),11-dien-5alpha-ol + reduced [NADPH--hemoprotein reductase] + O2 = taxa-4(20),11-dien-5alpha,13alpha-diol + oxidized [NADPH--hemoprotein reductase] + H2O + H(+)
Other names: CYP725A2
Comments:
- This cytochrome-P450(heme-thiolate) enzyme from the plant Taxus cuspidata is involved in the biosynthesis of the diterpenoid antineoplastic drug taxol (paclitaxel).
- Formerly EC 1.14.13.77.
Class: Oxidoreductases (EC 1.-.-.-) > Acting on paired donors, with incorporation or reduction of molecular oxygen. The oxygen incorporated need not be derived from O2 (EC 1.14.-.-) > With reduced flavin or flavoprotein as one donor, and incorporation of one atom of oxygen (EC 1.14.14.-)
Rhea reactions: taxa-4(20),11-dien-5alpha-ol + reduced [NADPH--hemoprotein reductase] + O2 = taxa-4(20),11-dien-5alpha,13alpha-diol + oxidized [NADPH--hemoprotein reductase] + H2O + H(+) (RHEA:18949)
Cofactors recorded on its proteins: heme (2)
Pathways recorded on its proteins:
- Alkaloid biosynthesis; taxol biosynthesis (2)

Swiss-Prot proteins (2 in 2 organisms):
- Taxus chinensis (Chinese yew) (Taxus wallichiana var. chinensis): T13aOH (A0AA38CBK4)
- Taxus cuspidata (Japanese yew): T13aOH (Q8W4T9)
